Regulon: SO2282 regulon
Species: Shewanella woodyi ATCC 51908
Database: RegPrecise 3
Biological process: Metabolite transport
Regulator family: GntR/MocR
Regulator locus tag: Swoo_1966
Regulog: SO2282 - Shewanellaceae
Regulator type: Transcription factor
Size: 2 genes in 2 operons
Method: comparative genomics reconstruction; positions are relative to the first gene's start codon

Regulated operons:
Operon PF01810
  Sites: AATTGTACC-(1)-ATAACAATA at -133 (score 7.7); TATTGTATG-(0)-TGTACAATT at -55 (score 7.7)
  PF01810 (Swoo_1967): Transporter, LysE family
Operon SO2282
  Sites: AATTGTACA-(0)-CATACAATA at -84 (score 7.7); TATTGTTAT-(1)-GGTACAATT at -7 (score 7.7)
  SO2282 (Swoo_1966): Transcriptional regulator, GntR family
